Drug: Saccharated pepsin (JP18)
KEGG drug D03333
Also called: Saccharated pepsin (TN)

Efficacy:
* Digestant (enzyme)

Classification:
* Anatomical Therapeutic Chemical (ATC) classification > A ALIMENTARY TRACT AND METABOLISM > A09 DIGESTIVES, INCL. ENZYMES > A09A DIGESTIVES, INCL. ENZYMES > A09AA Enzyme preparations > A09AA03 Pepsin
* Drugs listed in the Japanese Pharmacopoeia > Chemicals

Comment:
* ATC code: A09AA03

Cross-references:
* CAS: 9001-75-6
* PubChem: 17397483
* NIKKAJI: J209.237I
